C7: pathway-derived functional interactions
Reactome functional interaction network. Organism: Homo sapiens.

C7 is functionally linked, without direction, to [same complex, same reaction, shared input] C8A, C8B, C8G, C9, CLU.
C7 is functionally linked, without direction, to [same complex, shared input] C5, C6, CD59, VTN.
C7 is functionally linked, without direction, to [shared input] CFP.